probable transcriptional regulator (PA2556)

Organism: Pseudomonas aeruginosa PAO1
Location: Cytoplasmic
General function: regulation of transcription, DNA-templated
Specific function: DNA binding, sequence-specific DNA binding transcription factor activity, sequence-specific DNA binding